Caption: Select reactions and pathways of M. jannaschii targeted by Trx1 (Mj_0307). The methanogenesis pathway was redrawn from ref. . Color codes: red and green, enzymes identified as Trx1 targets in two or more and one experiment(s), respectively; blue, not targeted by Trx1. The dashed arrows show extended biosynthetic routes. 1,3-BPG, 1,3-bisphosphoglycerate; [CO], enzyme-bound carbon monoxide (CO); CoB, coenzyme B; CoM, coenzyme M; DHAP, dihydroxyacetone phosphate; Ech, energy-converting hydrogenase; F420, coenzyme F420; FBP aldolase, fructose bisphosphate aldolase; FBPase, fructose bisphosphatase; *Fd, specific ferredoxin; Frd, fumarate reductase; Ftr, formylmethanofuran-H4MPT formyltransferase; Fwd and Fmd, tungsten- and molybdenum-dependent formylmethanofuran dehydrogenase; Gapdh, glyceraldehyde-3-phosphate dehydrogenase; GD3P, glyceraldehyde-3-phosphate; H4MPT, tetrahydromethanopterin; Hdr-H2ase, electron-bifurcating hydrogenase-heterodisulfidereductase complex; HS-CoA, CoA; α-Kgfor and Pfor, α-ketoglutarate- and pyruvate-ferredoxin oxidoreductase; Mch, methenyl-H4MPT cyclohydrolase; Mcr, methyl-coenzyme M reductase; Mdh, malate dehydrogenase; Mer, methylene-H4MPT reductase; MF, methanofuran; Mtd and Hmd, F420- and H2-dependent methylene-H4MPT dehydrogenase; Mtr, methyl-H4MPT-coenzyme M methyltransferase; Δμ Na+, electrochemical sodium ion potential; PEP, phosphoenolpyruvate; 3-PG and 2-PG, 3- and 2-phosphoglycerate; Pgi, phosphoglycerate isomerase; Pgk, phosphoglycerate kinase; 2-Pgm, 2-phosphoglycerate mutase; Pps, phospoenolpyruvate synthase; Pyc, pyruvate carboxylase; Sdh, succinate dehydrogenase; Tpi, triose phosphate isomerase.
Paper: Thioredoxin targets fundamental processes in a methane-producing archaeon, Methanocaldococcus jannaschii. Dwi Susanti, et al. Proc Natl Acad Sci U S A. 2014 Feb 18;111(7):2608-2613. PMC3932849, F3
Pathway figure: Select reactions and pathways of M
